Module M89: fatty acid beta-oxidation
Bacillus subtilis subsp. subtilis str. 168, Abasy Atlas

Enriched processes: fatty acid beta-oxidation (GO:0006635, q = 1.3e-13); oxidation-reduction process (GO:0055114, q = 1.1e-02)
Method: natural decomposition of the regulatory network into locally independent modules

Genes:
- acdA: acyl-CoA dehydrogenase
- etfA: electron transfer flavoprotein subunit alpha
- etfB: electron transfer flavoprotein subunit beta
- fadA
- fadB
- fadE: acyl-CoA dehydrogenase
- fadF: hypothetical protein
- fadG: hypothetical protein
- fadH
- fadM: proline dehydrogenase 1
- fadN: enoyl-CoA hydratase
- fadR: fatty acid metabolism regulator protein
- lcfA: long-chain-fatty-acid--CoA ligase
- lcfB
- rpoE: DNA-directed RNA polymerase subunit delta
- sdpI: immunity protein SdpI
- sdpR: transcriptional repressor SdpR
- ykzU: hypothetical protein
